MNXR187251: mRNA N(1)-methyladenine demethylase

Reaction: formaldehyde + CO2 + adenine1408 in 16S rRNA + succinate = 2-oxoglutarate + O2 + tRNA containing N1-methyladenine
Not balanced or not checked.
Compounds:
- formaldehyde (MNXM1364673; chebi:16842), CH2O, charge 0, SMILES [H]C([H])=O
- CO2 (MNXM13; chebi:16526), CO2, charge 0, SMILES O=C=O
- adenine1408 in 16S rRNA (MNXM14028; metacycM:16S-rRNA-adenine1408), C10H11N5O10P2*2, charge -2, SMILES [*]OP(=O)([O-])OC[C@H]1O[C@@H](N2C=NC3=C(N)N=CN=C32)[C@H](O)[C@@H]1OP(=O)([O-])O[*]
- succinate (MNXM25; chebi:30031), C4H4O4, charge -2, SMILES O=C([O-])CCC(=O)[O-]
- 2-oxoglutarate (MNXM1368744; chebi:16810), C5H4O5, charge -2, SMILES O=C([O-])CCC(=O)C(=O)[O-]
- O2 (MNXM735438; chebi:15379), O2, charge 0, SMILES O=O
- tRNA containing N1-methyladenine (MNXM9187; keggC:C04156), C21H32N5O19P3*2, charge 0, SMILES [*][C@@H]1O[C@H](COP(=O)(O)O[C@H]2[C@@H](O)[C@H](N3C=NC4=C3N=CN(C)C4=N)O[C@@H]2COP(=O)(O)O[C@H]2[C@@H](O)[C@H]([*])O[C@@H]2COP(=O)(O)O)[C@@H](O)[C@H]1O
EC numbers: 1.14.11.54 (mRNA N(1)-methyladenine demethylase)

The same reaction in each source database:
- ModelSEED rxn47067: O2 + 2-Oxoglutarate + tRNA containing N1-methyladenine = CO2 + Succinate + Formaldehyde + 16S-rRNA-adenine1408
